2'-O-methyl-8-(4-chlorophenylthio)cAMP
Homo sapiens, Comparative Toxicogenomics Database, MeSH C488718

Interactions in context:
- 2'-O-methyl-8-(4-chlorophenylthio)cAMP inhibits the reaction [olodaterol results in decreased expression of EDN1 mRNA] (PMID 22796455)
- 2'-O-methyl-8-(4-chlorophenylthio)cAMP inhibits the reaction [TGFB1 protein results in increased expression of EDN1 mRNA] (PMID 22796455)
